Pathway: lipoprotein biosynthesis (signal peptide cleavage)
Organism: Escherichia coli (strain K12 / DH10B)

Class: Protein modification

Member: Lipoprotein signal peptidase, gene lspA (ECDH10B_0028), UniProt B1XBF2, EC 3.4.23.36
  Release of signal peptides from bacterial membrane prolipoproteins. Hydrolyzes -Xaa-Yaa-Zaa-|-(S,diacylglyceryl)Cys-, in which Xaa is hydrophobic (preferably Leu), and Yaa (Ala or Ser) and Zaa (Gly or Ala) have small, neutral side chains.
  Location: Cell inner membrane; Multi-pass membrane protein
  Function: This protein specifically catalyzes the removal of signal peptides from prolipoproteins.
  Evidence for the pathway: by sequence model
